Summary of the results obtained in our work with the indicated deacetylation- and acetylation-mimetic Vav1 mutants
Lysine Acetylation Reshapes the Downstream Signaling Landscape of Vav1 in Lymphocytes. Sonia Rodríguez-Fdez, et al. Cells. 2020 Mar;9(3):609. PMC7140538, F8

Summary of the results obtained in our work with the indicated deacetylation- and acetylation-mimetic Vav1 mutants. The residues selected for our study are shown on top. Subclass A, B, and C sites are shown in red, green, and blue, respectively. Sites with no detectable effect on Vav1 activity are shown in black. The biological assays and mutants used are indicated on the left. Red and blue arrows indicate increased and decreased stimulation of the indicated pathway, respectively, when compared to the activity of Vav1WT. Empty circles indicate no statistically significant differences in activity when compared to Vav1WT. When using a double mutant protein, the arrow is placed between the two circles.

Candidate Mus musculus genes, from OCR of the figure and alias matching: ac, Dh, Sh3, Sh2
